MNXR122284: acyl-lipid omega-6 desaturase (cytochrome b5)

Reaction: 1-hexadecanoyl-2-(9Z,12Z-octadecadienoyl)-sn-glycero-3-phosphocholine + 2 an oxidized b-type cytochrome + 2 H2O = 1-hexadecanoyl-2-(9Z-octadecenoyl)-sn-glycero-3-phosphocholine + 2 a reduced b-type cytochrome + O2
Not balanced or not checked.
Compounds:
- 1-hexadecanoyl-2-(9Z,12Z-octadecadienoyl)-sn-glycero-3-phosphocholine (MNXM1107143; chebi:73002), C42H80NO8P, charge 0, SMILES CCCCC/C=C\C/C=C\CCCCCCCC(=O)O[C@H](COC(=O)CCCCCCCCCCCCCCC)COP(=O)([O-])OCC[N+](C)(C)C
- an oxidized b-type cytochrome (MNXM726594; metacycM:Cytochromes-B-Oxidized), C34H30FeN4O4*, charge -1, SMILES [*][Fe-]123N4C5=CC6=[N+]1C(=CC1=C(C=C)C(C)=C(C=C7C(C)=C(CCC(=O)[O-])C(=[N+]72)C=C4C(CCC(=O)[O-])=C5C)N13)C(C)=C6C=C
- H2O (WATER; mnx:WATER), H2O, charge 0, SMILES [H]O[H]
- 1-hexadecanoyl-2-(9Z-octadecenoyl)-sn-glycero-3-phosphocholine (MNXM1108429; chebi:73001), C42H82NO8P, charge 0, SMILES CCCCCCCC/C=C\CCCCCCCC(=O)O[C@H](COC(=O)CCCCCCCCCCCCCCC)COP(=O)([O-])OCC[N+](C)(C)C
- a reduced b-type cytochrome (MNXM726611; metacycM:Cytochromes-B-Reduced), C34H30FeN4O4*, charge -2, SMILES [*][Fe-2]123N4C5=CC6=[N+]1C(=CC1=C(C=C)C(C)=C(C=C7C(C)=C(CCC(=O)[O-])C(=[N+]72)C=C4C(CCC(=O)[O-])=C5C)N13)C(C)=C6C=C
- O2 (MNXM735438; chebi:15379), O2, charge 0, SMILES O=O
EC numbers: 1.14.19.22 (acyl-lipid omega-6 desaturase (cytochrome b5))

The same reaction in each source database:
- MetaCyc RXN-8360: 1-palmitoyl-2-oleoyl-phosphatidylcholine + dioxygen + 2 a ferrocytochrome b5 + 2 H+ => 1-palmitoyl-2-linoleoyl-phosphatidylcholine + 2 H2O + 2 a ferricytochrome b5
